# THPO
Organism: Homo sapiens
Protein name: Thrombopoietin

Receptors in cell-cell communication lists:
MPL (Thrombopoietin receptor): listed by Baccin 2019 (via LIANA), CellCall (via LIANA), CellChatDB (via LIANA), CellChatDB v2, CellPhoneDB (via LIANA), CellPhoneDB v5, CellTalkDB, Cellinker (via LIANA), ConnectomeDB2025, EMBRACE (via LIANA), Guide to Pharmacology (via LIANA), ICELLNET (via LIANA), ICELLNET v2, Kirouac 2010 (via LIANA), LIANA consensus, LRdb, NicheNet v1, NicheNet v2, OmniPath ligrecextra, Pavlicev 2017, Qiao 2014, Ramilowski 2015, connectomeDB2020, iTALK; THPO signalling; secreted signaling; KEGG: hsa04060; ligand-receptor; Cytokine: type 1; secreted ligand; literature supported; stimulation; PMID 11784712, 10495959, 9766811, 37633268, 7543416, 23331499, 8521814, 9252374
SIRPB1 (Signal-regulatory protein beta-1): listed by LRdb, OmniPath ligrecextra, Ramilowski 2015, iTALK; putative